Reaction: Pail4p hs 18 0 18 1 + ATP = Pail34p hs 18 0 18 1 + ADP
Not balanced or not checked.
Compounds:
- Pail4p hs 18 0 18 1 (MNXM147571; biggM:pail4p_hs_18_0_18_1)
- ATP (MNXM3; chebi:30616), C10H12N5O13P3, charge -4, SMILES NC1=NC=NC2=C1N=CN2[C@@H]1O[C@H](COP(=O)([O-])OP(=O)([O-])OP(=O)([O-])[O-])[C@@H](O)[C@H]1O
- Pail34p hs 18 0 18 1 (MNXM148399; biggM:pail34p_hs_18_0_18_1)
- ADP (MNXM40333; chebi:456216), C10H12N5O10P2, charge -3, SMILES NC1=NC=NC2=C1N=CN2[C@@H]1O[C@H](COP(=O)([O-])OP(=O)([O-])[O-])[C@@H](O)[C@H]1O

The same reaction in each source database:
- BiGG: ADP C10H12N5O10P2 + H+ + Pail34p hs 18 0 18 1[c] = ATP C10H12N5O13P3 + Pail4p hs 18 0 18 1[c]

Names: PI4P3K 18 0 18 1

Source identifiers: BiGG PI4P3K_18_0_18_1
MetaNetX MNXR102753
